RAP1 (SGD:S000005160)
GO-CAM causal activity model. Organism: Saccharomyces cerevisiae S288C.

Annotated activities:
- RAP1 has DNA binding, bending [direct assay: PMID 2656680]
- RAP1 has DNA-binding transcription factor activity [direct assay: PMID 18195009]
- RAP1 has DNA-binding transcription factor activity, RNA polymerase II-specific [direct assay: PMID 1904543]
- RAP1 has G-quadruplex DNA binding [direct assay: PMID 8194531]
- RAP1 has RNA polymerase II-specific DNA-binding transcription factor binding [direct assay: PMID 20559389]
- RAP1 has TBP-class protein binding [direct assay: PMID 18195009]
- RAP1 has TFIID-class transcription factor complex binding [direct assay: PMID 17074814]
- RAP1 has cis-regulatory region sequence-specific DNA binding; input ATF1 [direct assay: PMID 10487921]
- RAP1 has cis-regulatory region sequence-specific DNA binding [direct assay: PMID 12051841]
- RAP1 has histone binding [direct assay: PMID 31742863]
- RAP1 acts in establishment of protein localization to chromatin [physical interaction: PMID 11689698]
- RAP1 acts in establishment of protein localization to telomere [physical interaction: PMID 11689698]
- RAP1 acts in positive regulation of transcription by RNA polymerase II (part of regulation of glycolytic process) [genetic interaction: PMID 15300680]
- RAP1 acts in silent mating-type cassette heterochromatin formation [genetic interaction: PMID 7958893]
- RAP1 acts in telomere maintenance via telomere lengthening [direct assay: PMID 9020083]
- RAP1 acts in protection from non-homologous end joining at telomere [mutant phenotype: PMID 16096640]
- RAP1 acts in negative regulation of transcription by RNA polymerase II [mutant phenotype: PMID 2010087]
- RAP1 acts in subtelomeric heterochromatin formation [physical interaction: PMID 12080091]
- RAP1 acts in positive regulation of transcription by RNA polymerase II [mutant phenotype: PMID 2010087]
- RAP1 acts in telomere maintenance [mutant phenotype: PMID 2237406]
- RAP1 has nucleosomal DNA binding [direct assay: PMID 19782036]
- RAP1 has sequence-specific DNA binding [high throughput direct assay: PMID 19158363]
- RAP1 has telomeric repeat DNA binding [direct assay: PMID 8510148]
Other statements:
- RAP1 (located in chromosome, telomeric region (adjacent to nuclear periphery)) [mutant phenotype: PMID 27122604]
- RAP1 (located in chromosome, telomeric region) [direct assay: PMID 16956377]
- RAP1 (located in cytosol) [direct assay: PMID 22932476]
- RAP1 (located in nuclear chromosome) [direct assay: PMID 11455386]
- RAP1 (located in nucleus) [direct assay: PMID 22932476]
- RAP1 (part of shelterin complex) [direct assay: PMID 23746845]